a 1,2-diacyl-3-O-(beta-D-galactosyl)-sn-glycerol (cpd39484) in ModelSEED biochemistry

formula C11H16O10R2, charge 0; SMILES *C(=O)OC[C@H](CO[C@@H]1O[C@H](CO)[C@H](O)[C@H](O)[C@H]1O)OC(*)=O

ChEBI 17615

Formed in:
- UDP-D-galactopyranose + a 1,2-diacyl-sn-glycerol <=> UDP + H+ + a 1,2-diacyl-3-O-(beta-D-galactosyl)-sn-glycerol (rxn48942)
- Galbeta1->3acyl1Gro + Long-Chain-Acyl-ACPs <=> ACP + a 1,2-diacyl-3-O-(beta-D-galactosyl)-sn-glycerol (rxn49114)
- Glcbeta1->3acyl2Gro <=> a 1,2-diacyl-3-O-(beta-D-galactosyl)-sn-glycerol (rxn52371)
Consumed in:
- UDP-D-galactopyranose + a 1,2-diacyl-3-O-(beta-D-galactosyl)-sn-glycerol <=> UDP + H+ + 1,2-diacyl-3-O-[alpha-D-galactosyl-(1->6)-beta-D-galactosyl]-sn-glycerol (rxn48622)
- CMP-N-acetylneuraminate + a 1,2-diacyl-3-O-(beta-D-galactosyl)-sn-glycerol <=> CMP + H+ + 1,2-Diacyl-3-[3-(alpha-D-N-acetylneuraminyl)-beta-D-galactosyl]-sn- glycerol (rxn48702)
- 2 H2O + a 1,2-diacyl-3-O-(beta-D-galactosyl)-sn-glycerol <=> 2 Carboxylic acid + Galactosylglycerol (rxn48815)
- 2 a 1,2-diacyl-3-O-(beta-D-galactosyl)-sn-glycerol <=> CPD-10363 + a 1,2-diacyl-sn-glycerol (rxn49021)
- 3-phosphoadenylylsulfate + a 1,2-diacyl-3-O-(beta-D-galactosyl)-sn-glycerol <=> Adenosine 3-5-bisphosphate + H+ + 1,2-diacyl-3-(3-O-sulfo-beta-D-galactosyl)-sn-glycerol (rxn51436)
- UDP-D-galactopyranose + a 1,2-diacyl-3-O-(beta-D-galactosyl)-sn-glycerol <=> UDP + H+ + CPD-10363 (rxn53558)
- UDP-glucose + a 1,2-diacyl-3-O-(beta-D-galactosyl)-sn-glycerol <=> UDP + H+ + a 1,2-diacyl-3-O-[beta-D-glucopyranosyl-(1->6)-beta-D-galactopyranosyl]-sn-glycerol (rxn53559)
- H2O + a 1,2-diacyl-3-O-(beta-D-galactosyl)-sn-glycerol <=> Carboxylic acid + H+ + an acyl-3-O-(beta-D-galactosyl)-sn-glycerol (rxn54216)
- a 1,2-diacyl-3-O-(beta-D-galactosyl)-sn-glycerol + a 1,2-diacylglycerol <=> an acyl-3-O-(beta-D-galactosyl)-sn-glycerol + a triacylglycerol (rxn56465)